ZMYND12
Organism: Homo sapiens
Identifier: Q9H0C1
Protein name: Zinc finger MYND domain-containing protein 12

Regulation collected from pathway and interaction resources:
HIF1A (Hypoxia-inducible factor 1-alpha) regulates transcription of ZMYND12 [HTRIdb; PMID 19828020]

Intercellular roles and location: intracellular, transmembrane, transmembrane predicted